Curated chemical-gene interactions, Comparative Toxicogenomics Database
Organism: Rattus norvegicus

The compound results in decreased expression of protein:
- Fos (PMID 18397915)

Compound: Dimethyldithiocarbamate (MeSH D004125)
